benzylideneacetone
Rattus norvegicus, Comparative Toxicogenomics Database, MeSH C025383

Interactions in context:
- CYP1A1 protein results in increased oxidation of benzylideneacetone (PMID 15863696)
- CYP1A2 protein results in increased oxidation of benzylideneacetone (PMID 15863696)
- CYP2C6 protein results in increased oxidation of benzylideneacetone (PMID 15863696)
- CYP2E1 protein results in increased oxidation of benzylideneacetone (PMID 15863696)
- [PTGR1 protein co-treated with NADP] affects the reduction of benzylideneacetone (PMID 11524419)
